A KEGG ortholog group

Diseases:
- Microphthalmia, syndromic (H02170)

Functional classification:
- KEGG Orthology (KO) > Brite Hierarchies > Protein families: genetic information processing > Transcription factors
- Transcription factors > Eukaryotic type > Helix-turn-helix > Homeo domain Paired-related

Name of this ortholog: retina and anterior neural fold homeobox protein
KEGG ortholog K09332
Symbol: RAX, RX

Genes in model organisms:
- Homo sapiens (human): RAX
- Mus musculus (house mouse): Rax
- Rattus norvegicus (rat): Rax
- Danio rerio (zebrafish): rx1, rx2, rax

References:
- Kimura A et al. Both PCE-1/RX and OTX/CRX interactions are necessary for photoreceptor-specific gene expression. J Biol Chem 275:1152-60 (2000) doi:10.1074/jbc.275.2.1152
